Protein complexes predicted from mass spectrometry experiments, hu.MAP 3.0, confidence level 6 of 6 (1 is the highest)
Organism: Homo sapiens
Each line gives the genes, then the name.

BPNT1, MTPN -> Complex 13684.1
IFRD1, ZNF292, GYPA, ARMH3, METTL16, DYNC2H1, SMG1, EVA1A -> Complex 13685.1
PPIF, LZIC, MBD5 -> Complex 13686.1
LAD1, PSCA, CDHR1 -> Complex 13687.1
TARS3, EEF1E1, EPRS1, DARS1, TARS1, IARS1, QARS1, RARS1, MARS1, AIMP1, AIMP2, KARS1, SDCCAG8, LARS1 -> Complex 13688.1
HSD17B1, AFAP1L1 -> Complex 13689.1
TOX3, TTC29 -> Complex 13690.1
SPAG1, WDR72 -> Complex 13691.1
TOMM5, TMEM125, TOMM6, TOMM7 -> Complex 13692.1
PLAUR, PHLDA2, TATDN2, CTHRC1, CST11 -> Complex 13693.1
PNMA6A, ZCCHC12, ZSCAN2, PNMA8A, PNMA1, MOAP1 -> Complex 13694.1
AK1, MTHFD1, PKM, GMPS -> Complex 13695.1
NOX5, GLIS2, DLL3, PDP2 -> Complex 13696.1
IRAK2, SPOP, TIRAP, ARMCX6, MYD88, GLOD4 -> Complex 13697.1
PIAS1, OTUD5, TRIM35 -> Complex 13698.1
CD1A, LAG3, HLA-DPA1, SSTR5, DCBLD1, RNF167, CHST11, HS3ST3B1 -> Complex 13699.1
C21orf58, FAM199X -> Complex 13700.1
CSF3, HES3, HGSNAT, B3GNT7, NRN1, ZDHHC7 -> Complex 13701.1
C1QL1, LAG3 -> Complex 13702.1
EPHB6, CADM4, TSPAN16 -> Complex 13703.1
MST1, NUBP1 -> Complex 13704.1
ANXA2, TCEAL8 -> Complex 13705.1
HCRTR2, SRPX2, ACTR3C, DUSP21 -> Complex 13706.1
CELA3B, CELA3A -> Complex 13707.1
VPS53, TXNDC2, VPS52, VPS50, VPS54, ENOPH1, VPS51, GINS2 -> Complex 13708.1
ZNG1F, TNS2 -> Complex 13709.1
NEURL1B, DNAAF19, TBC1D2 -> Complex 13710.1
MYBPHL, RAB25, NMRAL1 -> Complex 13711.1
HARS1, HARS2, DGAT2 -> Complex 13712.1
GJB3, GJB5, GJB2, PRND, GJA3 -> Complex 13713.1
PRIMA1, TTC9 -> Complex 13714.1
GCH1, DNAAF4, DCDC2 -> Complex 13715.1
DGCR6, XKR4, REXO1, NPAP1 -> Complex 13716.1
IKZF1, MIB2, ZNF518B, IKZF4, IKZF5, ZNF225, IKZF2, IKZF3 -> Complex 13717.1
AKIRIN2, SPG21 -> Complex 13718.1
ELF1, ARL3, CFAP36, ARL2BP -> Complex 13719.1
SDK2, TAFA5, LRRC4B -> Complex 13720.1
PCMT1, ERP29, TLR1, ALDH16A1, CXorf58, TLR6, DERA -> Complex 13721.1
GSTZ1, PLA2G4D -> Complex 13722.1
APBA3, ACSM1, NFX1, SCLY, CLSTN2, AZI2, IRAK3 -> Complex 13723.1
